Curated chemical-gene interactions, Comparative Toxicogenomics Database
Organism: Plutella xylostella

Interactions in context:
- RDL gene mutant form results in decreased susceptibility to the compound (PMID 16813330)

Compound: fipronil (MeSH C082360)
